Organism: Thalassiosira pseudonana (Marine diatom) (Cyclotella nana)

Member: Sphingolipid 10-desaturase, gene desA, UniProt Q4G2T3, EC 1.14.19.19
  a (4E,8E)-4-sphinga-4,8-dienine ceramide + 2 Fe(II)-[cytochrome b5] + O2 + 2 H(+) = an N-acyl-(4E,8E,10E)-sphingatrienine + 2 Fe(III)-[cytochrome b5] + 2 H2O [RHEA:46548] PMID:23510654
  Cofactors: Fe(2+)
  Location: Membrane; Multi-pass membrane protein
  Evidence for the pathway: curator inference

Pathway: sphingolipid metabolism (lipid metabolism) in Thalassiosira pseudonana (Marine diatom) (Cyclotella nana).
